Curated chemical-gene interactions, Comparative Toxicogenomics Database
Organism: Cricetinae

The compound results in decreased expression of protein:
- TOP2A (PMID 20006698)

Interactions in context:
- Acrylamide inhibits the reaction [the compound results in decreased expression of TOP2A protein] (PMID 20006698)

Compound: Etoposide (MeSH D005047)
